Sh3bp4: innate immunity interactions
Curated in InnateDB. Organism: Mus musculus.

- Phosphorylation of Sh3bp4 by AKT1 (phosphorylation reaction; AKT1 as enzyme, Sh3bp4 as enzyme target). protein kinase assay, PMID 19122209
- Sh3bp4 interacts with Sfn (physical association). two hybrid, PMID 19122209; anti tag coimmunoprecipitation, PMID 19122209
- Sh3bp4 interacts with Ywhab (physical association). two hybrid, PMID 19122209
- Sh3bp4 interacts with Ywhae (physical association). two hybrid, PMID 19122209
- Sh3bp4 interacts with Ywhag (physical association). two hybrid, PMID 19122209
- Ywhah interacts with Sh3bp4 (physical association). two hybrid, PMID 19122209
- Ywhaq interacts with Sh3bp4 (physical association). two hybrid, PMID 19122209
- Ywhaz interacts with Sh3bp4 (physical association). two hybrid, PMID 19122209